Pathway figure: Wnt/Beta-catenin signaling and directly related pathways affected by genetic-driven and/or gene expression activation or suppression in primary and/or recurrent tumors of 4 HCC patients
Paper: HERC5 is a prognostic biomarker for post-liver transplant recurrent human hepatocellular carcinoma. Feng Xue, et al. J Transl Med. 2015;13:379. PMC4676172, Fig. 2
Candidate Homo sapiens genes, from OCR of the figure and alias matching: SFRP2, WIF1, SFRP4, LRP1, LRP6, LRP5, CDH1, SRC, CTNNB1, AKT1, PIN1, AKT2, ILK, APC, TAB1, MDM2, CDKN2A, NLK, HCCS, SOX4, SOX6, E2F1, SOX9, MMP7, CD44, TCF4

Caption: Wnt/β-catenin signaling and directly related pathways affected by genetic-driven and/or gene expression activation or suppression in primary and/or recurrent tumors of 4 HCC patients. Determination of this pathway as most activated using genetic and genomic data is described in “” while other top ranked pathways are presented in Additional file : Table S6. Each of the 4 patients’ primary or recurrent tumors are represented as a quadrant on each pathway node
